Relations of Homo sapiens SLC4A11 in Comparative Toxicogenomics Database, through Pathway Commons
Pathway Commons computed the links between genes from records about chemicals. Many just mean that two genes share a chemical or a treatment in the cited papers.

SLC4A11 has its expression controlled by NOG [PMID 27188386].
SLC4A11 is affected by BKM120 [PMID 36139627]; N(alpha)-methyl-L-tryptophan [PMID 31054353]; O-methyleugenol [PMID 32234424]; Resveratrol [PMID 23557933]; aflatoxin B1 [PMID 19770486, 21632981, 21641981, 22100608, 32234424]; arsenite(3-) [PMID 23974009]; benzo[a]pyrene [PMID 19770486, 20106945, 22316170, 26238291, 32234424, 34015484]; benzo[a]pyrene diol epoxide I [PMID 20382639, 26238291]; bisphenol A [PMID 29718440, 30816183, 32528016, 34947998, 36232920]; butanal [PMID 26079696]; calcitriol [PMID 21592394]; cisplatin [PMID 27392435]; dorsomorphin [PMID 27188386]; doxorubicin [PMID 30031762]; entinostat [PMID 26272509, 27188386]; methylarsonous acid [PMID 23487506]; nickel sulfate [PMID 22714537]; phenylmercury acetate [PMID 26272509, 27188386]; progesterone [PMID 18037150]; propanal [PMID 26079696]; quercetin [PMID 21632981]; sodium arsenite [PMID 22714537, 34032870, 37682722]; sotorasib [PMID 36139627]; tert-butyl hydroperoxide [PMID 29432895]; testosterone [PMID 21592394].
SLC4A11 is affected by trametinib [PMID 36139627]; trichostatin A [PMID 24935251]; valproic acid [PMID 23179753, 24383497, 24935251, 25979313, 26272509, 27188386 and 2 more]; vorinostat [PMID 27188386].